SOD2 (superoxide dismutase 2, mitochondrial)
Signalling relations curated in SPIKE. Organism: Homo sapiens.

Upstream: Foxos activates (+) SOD2 by transcription regulation [Tothova 2007, PMID 18371346]
Upstream: MIR222 inhibits (-) SOD2. Luciferase activity assay [Liu 2009, PMID 19487542]
Upstream: FOXL2 activates (+) SOD2 by transcription regulation [Benayoun 2009, PMID 19010791] [Batista 2007, PMID 17360647]
Upstream: FOXO3 activates (+) SOD2 by transcription regulation [Kops 2002, PMID 12239572]
Upstream: FOXO3 regulates (effect not stated) SOD2 by transcription regulation [Kops 2002, PMID 12239572]
Interacts with: GET4 (IP) [PMID 16169070]; RPS3A (IP) [PMID 16169070]; H2AX (IP) [PMID 20000738]; SOD1 [PMID 19822147]; RAB4A (IP) [PMID 16169070]; AURKA (IP) [PMID 17353931]; NOL12 (Y2H) [PMID 17145710]